A drug

Properties
  Formula: C3H5O3. Na
  Exact mass: 112.0136
  Mol weight: 112.06

Efficacy
  Replenisher (electrolyte)

The drug described above: Sodium lactate (JAN/USP)
KEGG drug D02183
Also called: Mediject L (TN)

Classification
  USP drug classification > Electrolytes/Minerals/Metals/Vitamins > Electrolyte/ Mineral Replacement > Sodium
  Therapeutic category of drugs in Japan > 3  Agents affecting metabolism > 33  Blood and body fluid agents > 331  Blood substitutes > 3319  Others

Comment
  Therapeutic category: 3319
  Product: D02183<JP>

Cross-references
  CAS: 72-17-3
  PubChem: 7849243
  LigandBox: D02183
  NIKKAJI: J1.170C
